# Social anxiety disorder
KEGG disease H01670
Also called: Social phobia
Category: Mental and behavioural disorder

Social anxiety disorder (SAD) is the most common anxiety disorder. SAD is generally considered a chronic disorder and has its onset during early adolescence. It is a risk factor for subsequent depressive illness and substance abuse. Patients with SAD have an extreme fear of being negatively evaluated in social situations and, as a result, avoid social events or endure them with excessive fear or anxiety. Although the etiology of SAD is not yet fully established, twin and family studies suggest that SAD is heritable. Functional neuroimaging studies point to increased activity in amygdala and insula in patients with social anxiety disorder. In addition, there is evidence from various studies, that the serotonin, and dopamine neurotransmitter systems mediate the symptoms of SAD. A range of effective cognitive behavioural and pharmacological treatments now exists. However, they don't work for the 30-40% of patients.

Drugs:
- Paroxetine hydrochloride hemihydrate
- Paroxetine hydrochloride
- Sertraline hydrochloride
- Venlafaxine hydrochloride

Classification:
- Human diseases in ICD-11 classification > 06 Mental, behavioural or neurodevelopmental disorders > Anxiety or fear-related disorders > 6B04  Social anxiety disorder

Cross-references:
- ICD-11: 6B04
- MeSH: D010698

References:
- Stein MB and Stein DJ. Social anxiety disorder. Lancet 371:1115-25 (2008) doi:10.1016/S0140-6736(08)60488-2
- Bas-Hoogendam JM et al. Neurobiological candidate endophenotypes of social anxiety disorder. Neurosci Biobehav Rev 71:362-378 (2016) doi:10.1016/j.neubiorev.2016.08.040
- Lochner C et al. Genetics and personality traits in patients with social anxiety disorder: a case-control study in South Africa. Eur Neuropsychopharmacol 17:321-7 (2007) doi:10.1016/j.euroneuro.2006.06.010
